Putative inhibitory pathway of inflammatory signaling events by CA
Syk/Src Pathway-Targeted Inhibition of Skin Inflammatory Responses by Carnosic Acid. Jueun Oh, et al. Mediators Inflamm. 2012;2012:781375. PMC3337681, Figure 7

Text mining of the figure suggests these Homo sapiens genes: TLR2, TLR4, IRAK1, SYK, SRC, PDK1, ATF2
